Diazinon
Lucilia sericata, Comparative Toxicogenomics Database, MeSH D003976

Interactions in context:
- ALPHA-EST3 gene polymorphism results in decreased susceptibility to Diazinon (PMID 16723400)
